Organism: Streptomyces coelicolor A3(2)
Source: Abasy Atlas

Repressed targets (1):
- sigB (SCO0600), RNA polymerase sigma factor sig8: strong evidence

Regulon: rsbA regulon
Regulator gene: SCO0599
